MNXR152999: Adenosine 5'-phosphosulfate reductase;

Reaction: adenosine 5'-phosphosulfate + Thioredoxin = sulfite + AMP + thioredoxin disulfide
Not balanced or not checked.
Compounds:
- adenosine 5'-phosphosulfate (MNXM1103086; chebi:58243), C10H12N5O10PS, charge -2, SMILES NC1=NC=NC2=C1N=CN2[C@@H]1O[C@H](COP(=O)([O-])OS(=O)(=O)[O-])[C@@H](O)[C@H]1O
- Thioredoxin (MNXM741334; keggC:C00342), C10H14N4O4S2*4, charge 0, SMILES [*]N[C@@H](CS)C(=O)N[C@@H]([*])C(=O)N[C@@H]([*])C(=O)N[C@@H](CS)C([*])=O
- sulfite (MNXM726339; chebi:17359), O3S, charge -2, SMILES O=S([O-])[O-]
- AMP (MNXM728294; chebi:456215), C10H12N5O7P, charge -2, SMILES NC1=NC=NC2=C1N=CN2[C@@H]1O[C@H](COP(=O)([O-])[O-])[C@@H](O)[C@H]1O
- thioredoxin disulfide (MNXM729076; chebi:18191), C6H8N2O2S2*4, charge 0, SMILES [*]N[C@@H](CSSC[C@H](N[*])C([*])=O)C([*])=O
EC numbers: 1.8.4.10 (adenylyl-sulfate reductase (thioredoxin))

The same reaction in each source database:
- BiGG APSR (Adenosine 5'-phosphosulfate reductase;): AMP C10H12N5O7P + 2 H+ + Sulfite + Oxidized thioredoxin = Adenosine 5'-phosphosulfate + Reduced thioredoxin
